Organism: Streptococcus pneumoniae (strain P1031)

Sub-pathway: D-tagatose 6-phosphate from D-galactose 6-phosphate
Step 1 of 1: Galactose-6-phosphate isomerase subunit LacA, gene lacA (SPP_1234), UniProt C1CKT9, EC 5.3.1.26
  aldehydo-D-galactose 6-phosphate = keto-D-tagatose 6-phosphate [RHEA:13033]
  Evidence for the pathway: by sequence model
Step 1 of 1: Galactose-6-phosphate isomerase subunit LacB, gene lacB (SPP_1233), UniProt C1CKT8, EC 5.3.1.26
  aldehydo-D-galactose 6-phosphate = keto-D-tagatose 6-phosphate [RHEA:13033]
  Evidence for the pathway: by sequence model

Pathway: D-galactose 6-phosphate degradation (carbohydrate metabolism) in Streptococcus pneumoniae (strain P1031).
